Curated chemical-gene interactions, Comparative Toxicogenomics Database
Organism: Mus musculus

Effects on cell and tissue processes:
- [Podophyllotoxin affects carbohydrate metabolic process] which results in decreased abundance of the compound, in Heart (PMID 39706312)

Compound: 1,5-anhydroglucitol (MeSH C006584)
